Automatic matches of the figure's words to Homo sapiens gene names (unchecked): NOTCH1, CD9, SCGB1A1

Caption: Molecular pathway of Notch1 signaling in small cell lung carcinoma (SCLC). Effect of Notch1 expression in SCLC. Bcl‐2, B‐cell lymphoma‐2; CAM‐DR, cell adhesion‐mediated drug resistance; CCsp 3, cleaved caspase 3; E‐cad, E‐cadherin; MRP‐1, multidrug resistance‐associated protein‐1.
Paper: Notch1 controls cell chemoresistance in small cell lung carcinoma cells. Wael Abdo Hassan, et al. Thorac Cancer. 2016 Jan;7(1):123-128. PMC4718138, F3
Pathway figure: Molecular pathway of Notch1 signaling in small cell lung carcinoma (SCLC)
